bisphenol S
Sus scrofa, Comparative Toxicogenomics Database, MeSH C543008

Bisphenol S results in decreased expression of mRNA:
- CYP19A1, ESR1, ESR2 (PMID 28352085)

Bisphenol S results in increased expression of protein:
- ESR1, ESR2 (PMID 28352085)

Bisphenol S affects the expression of protein:
- CYP19A1 (PMID 28352085)

Interactions in context:
- bisphenol S inhibits the reaction [[FSHB protein co-treated with Androstenedione] results in increased chemical synthesis of and results in increased secretion of Estradiol] (PMID 34019995)
- bisphenol S inhibits the reaction [FSHB protein results in increased chemical synthesis of and results in increased secretion of Progesterone] (PMID 34019995)

Effects on cell and tissue processes:
- bisphenol S affects chromosome organization involved in meiotic cell cycle, in Oocytes (PMID 28352085)
- bisphenol S results in decreased meiotic cell cycle, in Oocytes (PMID 28352085)
- bisphenol S results in decreased meiotic metaphase I, in Oocytes (PMID 28352085)
- bisphenol S results in decreased meiotic metaphase II, in Oocytes (PMID 28352085)
- bisphenol S affects meiotic spindle organization, in Oocytes (PMID 28352085)
- bisphenol S results in increased negative regulation of progesterone biosynthetic process, in Granulosa Cells (PMID 34019995)
- bisphenol S results in increased negative regulation of progesterone secretion, in Granulosa Cells (PMID 34019995)
- bisphenol S inhibits the reaction [Androstenedione results in increased positive regulation of estradiol secretion], in Granulosa Cells (PMID 34019995)
- bisphenol S inhibits the reaction [Androstenedione results in increased positive regulation of estrogen biosynthetic process], in Granulosa Cells (PMID 34019995)
